# guanine nucleotide exchange factor MCF2
KEGG ortholog K20685
Symbol: MCF2, ARHGEF14_21_22

Functional classification
* KEGG Orthology (KO) > Brite Hierarchies > Protein families: genetic information processing > Membrane trafficking
* Membrane trafficking > Others > Rho GTPase associated proteins > Rho guanine nucleotide exchange factors (GEFs)

Genes in model organisms
* Homo sapiens (human): MCF2L2, MCF2L, MCF2
* Mus musculus (house mouse): Mcf2, Mcf2l
* Caenorhabditis elegans (nematode): cgef-1
* Rattus norvegicus (rat): Mcf2l, Mcf2
* Danio rerio (zebrafish): mcf2la, mcf2l2, mcf2a, mcf2b, mcf2lb

Cross-references
* GO: 0005085

References
* Ron D et al. Molecular cloning and characterization of the human dbl proto-oncogene: evidence that its overexpression is sufficient to transform NIH/3T3 cells. EMBO J 7:2465-73 (1988) PMID:3056717
* Ueda S et al. Role of the Sec14-like domain of Dbl family exchange factors in the regulation of Rho family GTPases in different subcellular sites. Cell Signal 16:899-906 (2004) doi:10.1016/j.cellsig.2004.01.007
* Takeuchi F et al. Search for type 2 diabetes susceptibility genes on chromosomes 1q, 3q and 12q. J Hum Genet 53:314-24 (2008) doi:10.1007/s10038-008-0254-6
